Mitochondrial stress responses in cystic fibrosis
Mitochondrial Stress Responses and “Mito-Inflammation” in Cystic Fibrosis. Simone Patergnani, et al. Front Pharmacol. 2020;11:581114. PMC7554583, F1

Mitochondrial stress responses in cystic fibrosis. Schematic representation of mitochondrial stress response pathways in healthy and in CF. In healthy condition, compensatory mitochondrial stress responses are transiently triggered to restore the mitochondrial homeostasis during P. aeruginosa infection. Damaged mitochondrial portions are removed by mitophagy, where the PINK1-Parkin signaling pathway promotes ubiquitination of OMM proteins while the mitophagic receptors, optineurin (OPN) and NDP52, act as adaptors to recruit autophagosomal membranes to mitochondria, interacting with LC3. In CF, defective mitophagy leads to dysfunctional mitochondria accumulation with consequent release of mitochondrial DAMPs, which contribute to hyper-inflammatory responses in CF airway cells during the persistent P. aeruginosa infection. The mammalian UPRmt is regulated by the transcription factors ATF5, which in healthy condition is imported into mitochondria to be degraded. In CF, the persistent mitochondrial stress in airway cells induces abnormal UPRmt activation with consequent nuclear translocation of ATF5, which supports the regulation of innate immunity response during pathogen infection. At front of the mitochondrial Ca2+-overload, a higher susceptibility to irreversible damages in response to pathogen infection occur in CF airway cells, contributing to promote organelle dysfunction and cell death. In CF, the exacerbation of inflammatory environment is due also by mtDAMPs release and by accumulation of phagocyte cells that intervene to scavenge the dying cells and pathogens. PTEN induced kinase 1 (PINK-1); Microtubule-associated proteins 1A/1B light chain 3B (LC3); Nuclear domain 10 protein 52 (NDP52); Optineurin (OPN); Translocase of the outer membrane (TOM); Translocase of the inner membrane (TIM); Activating Transcription Factor 5 (ATF5); Lon protease homolog 1 (LON-1); heat shock protein 60 (HSP60); heat shock protein 10 (HSP10); Caseinolytic Mitochondrial Matrix Peptidase Proteolytic Subunit (CLPP); mitochondrial deoxyribonucleic acid (mtDNA); cytochrome c (cyt c); B-cell lymphoma 2 protein (Bcl2); BCL2 Associated X protein (BAX); Bcl-2 homologous antagonist/killer protein (BAK); reactive oxygen species (ROS); calcium (Ca2+); Pseudomonas aeruginosa (P. aeruginosa); apoptotic protease activating factor-1 (APAF-1). This figure has been created with “BioRender.com”.

Text mining of the figure suggests these Homo sapiens genes: PINK1, ATF5, BCL2, BAX, CLPP, PAF1
